bisphenol A
Penaeus vannamei, Comparative Toxicogenomics Database, MeSH C006780

Effects on cell and tissue processes:
- bisphenol A promotes the reaction [Microplastics results in decreased aerobic respiration] (PMID 34914981)
- bisphenol A results in decreased aerobic respiration (PMID 34914981)
- Microplastics promotes the reaction [bisphenol A results in decreased aerobic respiration] (PMID 34914981)
- bisphenol A promotes the reaction [Microplastics results in increased ammonium excretion] (PMID 34914981)
- bisphenol A results in increased ammonium excretion (PMID 34914981)
- bisphenol A affects female gonad development, in Gonads (PMID 34914981)
- bisphenol A promotes the reaction [Microplastics affects female gonad development], in Gonads (PMID 34914981)
- Microplastics promotes the reaction [bisphenol A affects female gonad development], in Gonads (PMID 34914981)
- bisphenol A affects male gonad development, in Gonads (PMID 34914981)
- bisphenol A promotes the reaction [Microplastics affects male gonad development], in Gonads (PMID 34914981)
- Microplastics promotes the reaction [bisphenol A affects male gonad development], in Gonads (PMID 34914981)
